Equation: D-ribulose 5-phosphate + L-tryptophan = (2S)-3-(1H-indol-3-yl)-2-isocyanopropanoate + hydroxyacetone + formaldehyde + phosphate + H2O + H(+)
Left side:
- D-ribulose 5-phosphate [D-ribulose 5-phosphate(2−)]: CHEBI:58121; formula C5H9O8P, charge -2; SMILES O=C(CO)[C@H](O)[C@H](O)COP(=O)([O-])[O-]
- L-tryptophan [L-tryptophan zwitterion]: CHEBI:57912; formula C11H12N2O2, charge 0; SMILES [NH3+][C@@H](Cc1c[nH]c2ccccc12)C(=O)[O-]
Right side:
- (2S)-3-(1H-indol-3-yl)-2-isocyanopropanoate: CHEBI:140652; formula C12H9N2O2, charge -1; SMILES [C-]#[N+][C@@H](Cc1c[nH]c2ccccc12)C(=O)[O-]
- hydroxyacetone: CHEBI:27957; formula C3H6O2, charge 0; SMILES CC(=O)CO
- formaldehyde: CHEBI:16842; formula CH2O, charge 0; SMILES C=O
- phosphate [hydrogenphosphate]: CHEBI:43474; formula HO4P, charge -2; SMILES O=P([O-])([O-])O
- H2O [water]: CHEBI:15377; formula H2O, charge 0; SMILES O
- H(+) [hydron]: CHEBI:15378; formula H, charge 1; SMILES [H+]
Reaction SMILES (left to right): O=C(CO)[C@H](O)[C@H](O)COP(=O)([O-])[O-].[NH3+][C@@H](CC1=CNC2=C1C=CC=C2)C(=O)[O-]>>[C-]#[N+][C@@H](CC1=CNC2=C1C=CC=C2)C(=O)[O-].CC(=O)CO.[H]C([H])=O.O=P([O-])([O-])O.[H]O[H].[H+]
Status: approved, chemically balanced.

Enzymes curated in Swiss-Prot (2 proteins, 1 organisms):
- Fischerella ambigua (strain UTEX 1903): ambI2 (V5TES5; physiological direction left-to-right; experimental; PMID:24180436, PMID:28212039); ambI1 (V5TF65; physiological direction left-to-right; experimental; PMID:24180436, PMID:28212039)

Literature: PMID:16206308, PMID:24180436, PMID:28212039, PMID:16217820

Enzyme classification: EC 4.1.99.25, L-tryptophan isonitrile synthase
Cross-references: MetaCyc RXN-19264; KEGG R12151
Rhea entry RHEA:56696.
